O-chloroisoindolinone-L-homoserine + L-leucine + ATP = isoindolamide A + ADP + phosphate + H(+)
Rhea reaction RHEA:85807

Left side:
- O-chloroisoindolinone-L-homoserine [O-chloroisoindolinone-L-homoserine zwitterion]: CHEBI:234543; formula C13H15ClN2O5, charge 0; SMILES C[C@H]1NC(=O)c2c(OCC[C@H]([NH3+])C(=O)[O-])cc(O)c(Cl)c21
- L-leucine [L-leucine zwitterion]: CHEBI:57427; formula C6H13NO2, charge 0; SMILES CC(C)C[C@H]([NH3+])C(=O)[O-]
- ATP [ATP(4−)]: CHEBI:30616; formula C10H12N5O13P3, charge -4; SMILES Nc1ncnc2c1ncn2[C@@H]1O[C@H](COP(=O)([O-])OP(=O)([O-])OP(=O)([O-])[O-])[C@@H](O)[C@H]1O
Right side:
- isoindolamide A [isoindolamide A zwitterion]: CHEBI:234546; formula C19H26ClN3O6, charge 0; SMILES CC(C)C[C@H]([NH3+])C(=O)N[C@@H](CCOc1cc(O)c(Cl)c2c1C(=O)N[C@@H]2C)C(=O)[O-]
- ADP [ADP(3−)]: CHEBI:456216; formula C10H12N5O10P2, charge -3; SMILES Nc1ncnc2c1ncn2[C@@H]1O[C@H](COP(=O)([O-])OP(=O)([O-])[O-])[C@@H](O)[C@H]1O
- phosphate [hydrogenphosphate]: CHEBI:43474; formula HO4P, charge -2; SMILES O=P([O-])([O-])O
- H(+) [hydron]: CHEBI:15378; formula H, charge 1; SMILES [H+]
Reaction SMILES (left to right): C[C@H]1NC(=O)C2=C(OCC[C@H]([NH3+])C(=O)[O-])/C=C(O)/C(Cl)=C\21.CC(C)C[C@H]([NH3+])C(=O)[O-].NC1=NC=NC2=C1N=CN2[C@@H]1O[C@H](COP(=O)([O-])OP(=O)([O-])OP(=O)([O-])[O-])[C@@H](O)[C@H]1O>>CC(C)C[C@H]([NH3+])C(=O)N[C@@H](CCO/C1=C/C(O)=C(/Cl)C2=C1C(=O)N[C@@H]2C)C(=O)[O-].NC1=NC=NC2=C1N=CN2[C@@H]1O[C@H](COP(=O)([O-])OP(=O)([O-])[O-])[C@@H](O)[C@H]1O.O=P([O-])([O-])O.[H+]
Status: approved, chemically balanced.

Enzymes curated in Swiss-Prot (1 proteins, 1 organisms):
- Aspergillus avenaceus: aveB, ATP-grasp enzyme aveB (A0A5N6TQK6; physiological direction left-to-right; experimental; PMID:40387549)

Literature: PMID:40387549
